GABPA: innate immunity interactions
Curated in InnateDB. Organism: Homo sapiens.

- APP physically associates with GABPA (physical association). protein array, PMID 21832049
- GABPA physically associates with KIR3DL1 promoter (physical association). electrophoretic mobility supershift assay, natural killer cell, acute lymphoblastic leukemia cell line, PMID 16818466